# MDC1-H2AFX-TP53BP1 complex

Organism: Homo sapiens

## Subunits
Histone H2AX (H2AFX, UniProt P16104). Variant histone H2A which replaces conventional H2A in a subset of nucleosomes. Nucleosomes wrap and compact DNA into chromatin, limiting DNA accessibility to the cellular machineries which require DNA as a template. Histones thereby play a central role in transcription regulation, DNA repair, DNA replication and chromosomal stability. DNA accessibility is regulated via a complex set of post-translational modifications of histones, also called histone code, and nucleosome remodeling. Required for checkpoint-mediated arrest of cell cycle progression in response to low doses of ionizing radiation and for efficient repair of DNA double strand breaks (DSBs) specifically when modified by C-terminal phosphorylation.
Mediator of DNA damage checkpoint protein 1 (MDC1, UniProt Q14676). Required for checkpoint mediated cell cycle arrest in response to DNA damage within both the S phase and G2/M phases of the cell cycle. May serve as a scaffold for the recruitment of DNA repair and signal transduction proteins to discrete foci of DNA damage marked by 'Ser-139' phosphorylation of histone H2AFX. Also required for downstream events subsequent to the recruitment of these proteins. These include phosphorylation and activation of the ATM, CHEK1 and CHEK2 kinases, and stabilization of TP53 and apoptosis. ATM and CHEK2 may also be activated independently by a parallel pathway mediated by TP53BP1.
Tumor suppressor p53-binding protein 1 (TP53BP1, UniProt Q12888). Plays a key role in the response to DNA damage. May have a role in checkpoint signaling during mitosis. Enhances TP53-mediated transcriptional activation.